Of Bacillus subtilis Against SARS-CoV-2 – A Sustainable Drug Development Perspective
Potential of Bacillus subtilis Against SARS-CoV-2 – A Sustainable Drug Development Perspective. Amir Khodavirdipour, et al. Front Microbiol. 2022;13:718786. PMC8874248, F1

(A) B. subtilis has an essential role against COVID-19-associated inflammation. (A) Shows that the BS produced by B. subtilis due to its anti-inflammatory property can be a perfect candidate against COVID-19. When the virus enters the host cell, with the help of TMPRSS2 by cleaving the S protein to S! and 2 subunits, it will bind to ACE2 receptor. Consequently, the replication of virus initiated to NF-κB pathway will stimulate the cytokine storm release. At this phase, offering COVID-19 patients surfactin in addition to other medications promises to inhibit the NF-κB production by affecting the TH1 and HO-1 macrophages, which will decrease the cytokine storm impacts and COVID-19-associated inflammation. (B) Antiviral mechanism of BS against SARS-CoV-2 virus; BS shall work on the structure of the virus such as lipid envelope and spike protein, and also can rapture the outer membrane and inactivate the virus by targetting the genetic material. Disruption of viral structure will result in the formation of micelle and engulfment of vital parts and turn it into an inactive form.
